Organism: Bos taurus
Type: enzyme
General function: Involved in receptor activity

Associated metabolites
D-Mannose; Mannose 6-phosphate

Protein: Mannose 6 phosphate receptor binding protein 1 (gene M6PRBP1, UniProt Q3SX32, BMDBP01906)